Curated chemical-gene interactions, Comparative Toxicogenomics Database
Organism: Bos taurus

Interactions in context:
- CYCS protein results in increased oxidation of the compound (PMID 29116760)

Effects on cell and tissue processes:
- the compound inhibits the reaction [Sodium Cyanide results in increased negative regulation of cytochrome-c oxidase activity] (PMID 29116760)
- the compound results in increased positive regulation of cytochrome-c oxidase activity (PMID 29116760)
- [the compound results in increased positive regulation of cytochrome-c oxidase activity] which results in increased oxidation of CYCS protein (PMID 29116760)
- the compound results in increased positive regulation of oxygen metabolic process (PMID 29116760)
- [the compound results in increased positive regulation of oxygen metabolic process] which results in decreased abundance of Oxygen (PMID 29116760)
- CYCS protein promotes the reaction [the compound results in increased positive regulation of oxygen metabolic process] (PMID 29116760)
- CYCS protein promotes the reaction [[the compound results in increased positive regulation of oxygen metabolic process] which results in decreased abundance of Oxygen] (PMID 29116760)
- [Sodium Cyanide binds to the compound] inhibits the reaction [the compound results in increased positive regulation of oxygen metabolic process] (PMID 29116760)
- [Sodium Cyanide binds to the compound] inhibits the reaction [[the compound results in increased positive regulation of oxygen metabolic process] which results in decreased abundance of Oxygen] (PMID 29116760)

Compound: cobinamide (MeSH C017142)
